Increase, Oocyte apoptosis (F3) leads to Decrease, Oogenesis (F3)
Key event relationship 2113, AOP-Wiki
Upstream event: Increase, Oocyte apoptosis (F3)
Downstream event: Decrease, Oogenesis (F3)

Part of:
- DNA methyltransferase inhibition leading to transgenerational effects (1) (AOP 340)